IDP (cpd00090) in ModelSEED biochemistry

formula C10H11N4O11P2, charge -3, mass 426.0; SMILES O=c1[nH]cnc2c1ncn2[C@@H]1O[C@H](COP(=O)([O-])OP(=O)([O-])[O-])[C@@H](O)[C@H]1O; InChIKey JPXZQMKKFWMMGK-KQYNXXCUSA-K

Synonyms: 5'-OO-[(phosphonatooxy)phosphinato]inosine; IDP trianion; Inosine 5'-diphosphate; Inosine diphosphate; inosine 5'-diphosphate; inosine 5'-diphosphate(3-); inosine diphosphate; riboxin

KEGG C00104; MetaCyc IDP; ChEBI 58280; BiGG idp

Formed in:
- H2O + ADP + H+ => NH3 + IDP (rxn00093, EC 3.5.4.17, 3.5.4.7)
- H2O + ITP => Phosphate + H+ + IDP (rxn00513, EC 3.6.1.-, 3.6.1.15)
- Pyruvate + ITP <=> Phosphoenolpyruvate + H+ + IDP (rxn00517, EC 2.7.1.40)
- D-Glucose + ITP <=> H+ + D-glucose-6-phosphate + IDP (rxn00518, EC 2.7.1.1)
- Oxaloacetate + ITP <=> CO2 + Phosphoenolpyruvate + IDP (rxn00519, EC 4.1.1.32)
- CoA + Succinate + ITP <=> Phosphate + Succinyl-CoA + IDP (rxn00520, EC 6.2.1.4)
- ITP + D-fructose-6-phosphate <=> H+ + IDP + D-fructose-1,6-bisphosphate (rxn00557, EC 2.7.1.11)
- ITP + D-Fructose <=> H+ + D-fructose-6-phosphate + IDP (rxn00635, EC 2.7.1.1)
- ITP + Cytidine <=> CMP + H+ + IDP (rxn00707, EC 2.7.1.48)
- ITP + Uridine <=> H+ + IDP + UMP (rxn00715, EC 2.7.1.48)
- ITP + D-Mannose <=> H+ + IDP + D-mannose-6-phosphate (rxn00976, EC 2.7.1.1)
- ITP + Sedoheptulose7-phosphate <=> H+ + IDP + Sedoheptulose 1,7-bisphosphate (rxn01348, EC 2.7.1.11)
- ITP + GLUM <=> H+ + IDP + D-Glucosamine phosphate (rxn01442, EC 2.7.1.1)
- CoA + ITP + Itaconate <=> Phosphate + IDP + Itaconyl-CoA (rxn01733, EC 6.2.1.4)
- ITP + D-Hexose <=> H+ + IDP + D-Hexose 6-phosphate (rxn02043, EC 2.7.1.1)
- ITP + Sorbitol <=> H+ + IDP + D-glucitol 6-phosphate (rxn02059, EC 2.7.1.1)
- ITP + D-Tagatose 6-phosphate <=> H+ + IDP + D-Tagatose 1,6-biphosphate (rxn02317, EC 2.7.1.11)
- AMP + ITP <=> ADP + IDP (rxn08067)
- ITP + alpha-D-Glucose <=> H+ + IDP + alpha-D-Glucose 6-phosphate (rxn15058, EC 2.7.1.1)
- ITP + beta-D-Glucose <=> H+ + IDP + beta-D-Glucose 6-phosphate (rxn15059, EC 2.7.1.1)
- ITP + beta-D-Fructose 6-phosphate <=> H+ + IDP + beta-D-Fructose 1,6-bisphosphate (rxn15066, EC 2.7.1.11)
- ITP + D-Fructose <=> H+ + IDP + beta-D-Fructose 6-phosphate (rxn15084, EC 2.7.1.1)
- ITP + alpha-D-Mannose <=> H+ + IDP + D-mannose-6-phosphate (rxn15175, EC 2.7.1.1)
- ITP + beta-D-Mannose <=> H+ + IDP + D-mannose-6-phosphate (rxn15176, EC 2.7.1.1)
- ITP + beta-D-Glucosamine <=> H+ + IDP + D-Glucosamine phosphate (rxn15287, EC 2.7.1.1)
- ITP + D-fructose-6-phosphate => ADP + IDP + D-fructose-1,6-bisphosphate (rxn31653, EC 2.7.1.11)
- ITP + D-Fructose => ADP + D-fructose-6-phosphate + IDP (rxn31654, EC 2.7.1.1)
- ITP + Deoxycytidine <=> H+ + IDP + dCMP (rxn36687, EC 2.7.1.74)
- ITP + phytolmonophosphate <=> IDP + Phytyl diphosphate (rxn37300, EC 2.7.4.-)
Consumed in:
- ATP + IDP <=> ADP + ITP (rxn00515, EC 2.7.4.6)
- H2O + IDP <=> Phosphate + H+ + IMP (rxn00706, EC 3.6.1.5, 3.6.1.6)